Target: ZSCAN5A
Organism: Homo sapiens
Identifier: Q9BUG6
Protein name: Zinc finger and SCAN domain-containing protein 5A

Regulation collected from pathway and interaction resources:
ATR (Serine/threonine-protein kinase ATR) acts on ZSCAN5A [HPRD, PhosphoSite, SPIKE, iPTMnet; PMID 18077418]
Phosphorylation at Thr422 by ATR [HPRD, PhosphoSite]

Intercellular roles and location: intracellular